Organism: Homo sapiens
Assembly: Heteropentamer

Components:
1. GABRD (Gamma-aminobutyric acid receptor subunit delta, UniProt O14764), 1 copy
2. GABRB2 (Gamma-aminobutyric acid receptor subunit beta-2, UniProt P47870), 2 copies
3. GABRA6 (Gamma-aminobutyric acid receptor subunit alpha-6, UniProt Q16445), 2 copies

Ligands: Gamma-aminobutyric acid (CHEBI:16865)
Disease: Juvenile myoclonic epilepsy [MONDO:0009696]: Juvenile myoclonic epilepsy is the most common hereditary idiopathic generalized epilepsy syndrome and is characterized by myoclonic jerks of the upper limbs on awakening, generalized tonic-clonic seizures manifesting during adolescence and triggered by sleep deprivation, alcohol intake, and cognitive activities, and typical absence seizures (30% of cases).; Generalized epilepsy with febrile seizures-plus (GEFS+) [MONDO:0018214]: a familial epilepsy syndrome in which family members display a seizure disorder from the GEFS+ spectrum which ranges from simple febrile seizures to the more severe phenotype of myoclonic-astatic epilepsy or Dravet syndrome.
Rhea reactions: RHEA:29823
Evidence: biological system reconstruction evidence based on homology evidence used in manual assertion (ECO:0005610)
References: PMID 28528665, PMID 18790874, PMID 34417930

Complex: GABA-A receptor, alpha6-beta2-delta
Complex Portal accession: CPX-2952
Also called: GABA-A receptor alpha6-beta2-delta; Gamma-aminobutyric acid (GABA-A) receptor; GABA-A (a6-b2-d) receptor; GABRA6-GABRB2-GABRD receptor

Ligand-gated chloride channel which acts as the main driver of fast inhibitory neurotransmission in the nervous system. GABA (CHEBI:16865), the major inhibitory neurotransmitter in the vertebrate brain, mediates neuronal inhibition by binding to the GABA/benzodiazepine receptor and opening a chloride ion-selective pore. GABA-A receptors assemble in specific combinations of receptor subunits from a pool of nineteen in a cell-type specific manner, giving rise to receptors with distinct distributions and functions in both physiological and disease states. Their many allosteric sites, which bind compounds with anticonvulsant, anti-anxiety, analgesic, sedative and anaesthetic properties make GABA-A receptors attractive drug targets.

Properties: Receptor components comprise an extracellular domain (ECD) rich in beta-sheets, a transmembrane domain (TMD) consisting of four alpha helices, and two intracellular, unstructured loops; a short M1-2 and a longer M3-4 loop, connecting the alpha-helices. The ECDs harbor the sites for the natural agonist GABA and drugs, such as benzodiazepines, while the TMD hosts the binding site for allosteric modulators such as endogenous neurosteroids.

Gene Ontology: GABA-gated chloride ion channel activity (GO:0022851); chloride channel activity (GO:0005254); gamma-aminobutyric acid signaling pathway (GO:0007214); benzodiazepine receptor activity (GO:0008503); GABA-A receptor activity (GO:0004890); neurotransmitter receptor activity (GO:0030594); GABA-A receptor complex (GO:1902711)